Recon3D: Hippurate metabolism
Organism: Homo sapiens
2 reactions.

1. Benzoyl Coenzyme A Formation
   Coenzyme A + Adenosine Triphosphate + Benzoate -> Adenosine Monophosphate + Diphosphate + Benzoyl Coenzyme A  (mitochondrion)
   Evidence: PMID 20849615, 23342949
   Note: AH: Hippurate biosynthesis from benzoic acid via benzoyl-CoA takes place in the mitochondrial of the liver and the renal cortex. Hippurate is a common mammalian-microbial co-metabolite.

2. Hippurate (Benzoylglycinate) Formation
   Glycine + Benzoyl Coenzyme A -> Proton + Coenzyme A + N-Benzoylglycinate  (mitochondrion)
   Evidence: PMID 20849615, 23342949
   Note: AH: Hippurate biosynthesis from benzoic acid via benzoyl-CoA takes place in the mitochondrial of the liver and the renal cortex. Hippurate is a common mammalian-microbial co-metabolite.